cytoglobosin D (cpd35516) in ModelSEED biochemistry

formula C32H38N2O4, charge 0, mass 514.663; SMILES CC1=C[C@@H]2/C=C/C[C@H](C)/C=C(\C)[C@@H](O)[C@@H](O)/C=C/C(=O)[C@@]23C(=O)N[C@@H](Cc2c[nH]c4ccccc24)[C@@H]3[C@@H]1C; InChIKey PSEVHIVYAHBJDR-HMIIDTQCSA-N

MetaCyc CPD-17429

Formed in:
- 2 O2 + 2 Reduced flavin + prochaetoglobosin I <=> 2 H2O + 2 H+ + 2 Flavin + cytoglobosin D (rxn42132)
Consumed in:
- O2 + H+ + NADH-P-OR-NOP + cytoglobosin D <=> 2 H2O + NAD-P-OR-NOP + chaetoglobosin J (rxn44600)
- O2 + Reduced flavin + cytoglobosin D <=> H2O + H+ + Flavin + 20-dihydro-chaetoglobosin A (rxn47925)
- O2 + Reduced flavin + cytoglobosin D <=> 2 H2O + H+ + Flavin + chaetoglobosin J (rxn58634)